Curated chemical-gene interactions, Comparative Toxicogenomics Database (part 15 of 20)
Organism: Mus musculus

- [Dietary Sucrose co-treated with Dietary Fats co-treated with bisphenol A co-treated with the compound co-treated with Tetrachlorodibenzodioxin co-treated with 2,4,5,2',4',5'-hexachlorobiphenyl] results in increased expression of SREBF1 mRNA (PMID 30722647)
- [Tetrachlorodibenzodioxin co-treated with bisphenol A co-treated with 2,4,5,2',4',5'-hexachlorobiphenyl co-treated with the compound] inhibits the reaction [Dietary Fats results in increased expression of SREBF1 mRNA] (PMID 23756648)
- [diethyl phthalate co-treated with the compound co-treated with diisononyl phthalate co-treated with Dibutyl Phthalate co-treated with diisobutyl phthalate co-treated with butylbenzyl phthalate] affects the expression of SRPX2 mRNA (PMID 39150890)
- [Streptozocin co-treated with the compound] results in decreased expression of SST mRNA (PMID 31606821)
- [Streptozocin co-treated with Dietary Fats co-treated with the compound] results in increased expression of STAG3 mRNA (PMID 33484791)
- [bisphenol A co-treated with the compound] results in decreased expression of STAR mRNA (PMID 22828881)
- [bisphenol A co-treated with the compound] results in decreased expression of STAR protein (PMID 22828881)
- [the compound co-treated with Dibutyl Phthalate co-treated with butylbenzyl phthalate co-treated with 4-nonylphenol co-treated with 4-tert-octylphenol] results in increased expression of STAR mRNA (PMID 28611354, 29029336)
- [the compound co-treated with Dibutyl Phthalate co-treated with diethyl phthalate co-treated with diisobutyl phthalate co-treated with butylbenzyl phthalate co-treated with diisononyl phthalate] results in decreased expression of STAR mRNA (PMID 30802670)
- [the compound co-treated with diethyl phthalate co-treated with Dibutyl Phthalate co-treated with butylbenzyl phthalate co-treated with diisononyl phthalate co-treated with diisobutyl phthalate] results in decreased expression of STAR mRNA (PMID 34597818)
- [diethyl phthalate co-treated with Dibutyl Phthalate co-treated with the compound co-treated with butylbenzyl phthalate co-treated with diisobutyl phthalate co-treated with diisononyl phthalate] results in increased expression of STAR mRNA (PMID 37839492)
- [diethyl phthalate co-treated with Dibutyl Phthalate co-treated with diisobutyl phthalate co-treated with the compound co-treated with butylbenzyl phthalate co-treated with diisononyl phthalate] affects the expression of STAR mRNA (PMID 39947446)
- [diethyl phthalate co-treated with the compound co-treated with Dibutyl Phthalate co-treated with diisononyl phthalate co-treated with diisobutyl phthalate co-treated with butylbenzyl phthalate] results in decreased expression of STAR mRNA (PMID 28013214)
- [dimethyl phthalate co-treated with diethyl phthalate co-treated with Dibutyl Phthalate co-treated with butylbenzyl phthalate co-treated with the compound] results in decreased expression of STAR mRNA (PMID 35739735)
- Lycopene inhibits the reaction [the compound results in increased expression of STING1 mRNA] (PMID 36583613)
- Lycopene inhibits the reaction [the compound results in increased expression of STING1 protein] (PMID 36583613)
- [diethyl phthalate co-treated with the compound co-treated with diisononyl phthalate co-treated with Dibutyl Phthalate co-treated with diisobutyl phthalate co-treated with butylbenzyl phthalate] affects the expression of STON2 mRNA (PMID 39150890)
- [diethyl phthalate co-treated with the compound co-treated with diisononyl phthalate co-treated with Dibutyl Phthalate co-treated with diisobutyl phthalate co-treated with butylbenzyl phthalate] affects the expression of SUCLG2 mRNA (PMID 39150890)
- [diethyl phthalate co-treated with the compound co-treated with diisononyl phthalate co-treated with Dibutyl Phthalate co-treated with diisobutyl phthalate co-treated with butylbenzyl phthalate] affects the expression of SULF1 mRNA (PMID 39150890)
- [Tetrachlorodibenzodioxin co-treated with 2,4,5,2',4',5'-hexachlorobiphenyl co-treated with the compound co-treated with bisphenol A] results in decreased expression of SULT1B1 mRNA (PMID 28433925)
- [Tetrachlorodibenzodioxin co-treated with bisphenol A co-treated with 2,4,5,2',4',5'-hexachlorobiphenyl co-treated with the compound co-treated with Dietary Fats] results in increased expression of SULT1E1 mRNA (PMID 23756648)
- [Tetrachlorodibenzodioxin co-treated with bisphenol A co-treated with 2,4,5,2',4',5'-hexachlorobiphenyl co-treated with the compound co-treated with Dietary Fats] results in increased expression of SULT1E1 protein (PMID 23756648)
- [Streptozocin co-treated with Dietary Fats co-treated with the compound] results in increased expression of SULT2A3 mRNA (PMID 33484791)
- [Tetrachlorodibenzodioxin co-treated with 2,4,5,2',4',5'-hexachlorobiphenyl co-treated with the compound co-treated with bisphenol A] results in decreased expression of SULT2A7 mRNA (PMID 28433925)
- [Tetrachlorodibenzodioxin co-treated with 2,4,5,2',4',5'-hexachlorobiphenyl co-treated with the compound co-treated with bisphenol A] results in decreased expression of SULT5A1 mRNA (PMID 28433925)
- [Streptozocin co-treated with the compound] results in decreased expression of SYCN mRNA (PMID 31606821)
- [the compound results in increased methylation of SYCP1 promoter] which results in decreased expression of SYCP1 mRNA (PMID 34319233, 34319233)
- [diethyl phthalate co-treated with the compound co-treated with diisononyl phthalate co-treated with Dibutyl Phthalate co-treated with diisobutyl phthalate co-treated with butylbenzyl phthalate] affects the expression of SYT11 mRNA (PMID 39150890)
- [the compound results in increased methylation of TAF7L promoter] which results in decreased expression of TAF7L mRNA (PMID 34319233, 34319233)
- Lycopene inhibits the reaction [the compound results in increased phosphorylation of TBK1 protein] (PMID 36583613)
- [diethyl phthalate co-treated with the compound co-treated with diisononyl phthalate co-treated with Dibutyl Phthalate co-treated with diisobutyl phthalate co-treated with butylbenzyl phthalate] affects the expression of TBL1XR1 mRNA (PMID 39150890)
- the compound results in decreased methylation of and results in increased expression of TBX5 mRNA (PMID 34120004)
- the compound results in increased methylation of and results in decreased expression of TCF4 mRNA (PMID 34120004)
- [diethyl phthalate co-treated with the compound co-treated with diisononyl phthalate co-treated with Dibutyl Phthalate co-treated with diisobutyl phthalate co-treated with butylbenzyl phthalate] affects the expression of TCHHL1 mRNA (PMID 39150890)
- [diethyl phthalate co-treated with the compound co-treated with diisononyl phthalate co-treated with Dibutyl Phthalate co-treated with diisobutyl phthalate co-treated with butylbenzyl phthalate] affects the expression of TCP11X2 mRNA (PMID 39150890)
- [diethyl phthalate co-treated with the compound co-treated with diisononyl phthalate co-treated with Dibutyl Phthalate co-treated with diisobutyl phthalate co-treated with butylbenzyl phthalate] affects the expression of TDRP mRNA (PMID 39150890)
- [Tetrachlorodibenzodioxin co-treated with 2,4,5,2',4',5'-hexachlorobiphenyl co-treated with the compound co-treated with bisphenol A] results in decreased expression of TECR mRNA (PMID 28433925)
- [Streptozocin co-treated with Dietary Fats co-treated with the compound] results in decreased expression of TEDC1 mRNA (PMID 33484791)
- Lycopene inhibits the reaction [the compound results in increased expression of TFAM mRNA] (PMID 33908429)
- TFEB protein inhibits the reaction [the compound results in decreased expression of TRIM16 protein] (PMID 38488668)
- [Streptozocin co-treated with the compound] results in decreased expression of TFF2 mRNA (PMID 31606821)
- Apigenin inhibits the reaction [the compound results in increased expression of TFRC protein] (PMID 35500696)
- [diethyl phthalate co-treated with the compound co-treated with diisononyl phthalate co-treated with Dibutyl Phthalate co-treated with diisobutyl phthalate co-treated with butylbenzyl phthalate] affects the expression of TFRC mRNA (PMID 39150890)
- [diethyl phthalate co-treated with the compound co-treated with diisononyl phthalate co-treated with Dibutyl Phthalate co-treated with diisobutyl phthalate co-treated with butylbenzyl phthalate] affects the expression of TGFA mRNA (PMID 39150890)
- [bisphenol A co-treated with the compound co-treated with Dibutyl Phthalate co-treated with butylbenzyl phthalate co-treated with diethyl phthalate co-treated with di-n-octyl phthalate co-treated with diisodecyl phthalate co-treated with diisononyl phthalate] results in decreased expression of TGFB1 mRNA (PMID 35739755)
- [diethyl phthalate co-treated with the compound co-treated with diisononyl phthalate co-treated with Dibutyl Phthalate co-treated with diisobutyl phthalate co-treated with butylbenzyl phthalate] affects the expression of TGM2 mRNA (PMID 39150890)
- [bisphenol A co-treated with the compound] inhibits the reaction [Tetrachlorodibenzodioxin results in decreased expression of TH protein] (PMID 19481886)
- [bisphenol A co-treated with Tetrachlorodibenzodioxin] inhibits the reaction [the compound results in decreased expression of TH protein] (PMID 19481886)
- [the compound co-treated with Tetrachlorodibenzodioxin] inhibits the reaction [bisphenol A results in decreased expression of TH protein] (PMID 19481886)
- [the compound results in increased abundance of mono-(2-ethylhexyl)phthalate] which results in decreased expression of THBS1 mRNA (PMID 38730545)
- [diethyl phthalate co-treated with the compound co-treated with diisononyl phthalate co-treated with Dibutyl Phthalate co-treated with diisobutyl phthalate co-treated with butylbenzyl phthalate] affects the expression of THBS3 mRNA (PMID 39150890)
- [diethyl phthalate co-treated with the compound co-treated with diisononyl phthalate co-treated with Dibutyl Phthalate co-treated with diisobutyl phthalate co-treated with butylbenzyl phthalate] affects the expression of THBS4 mRNA (PMID 39150890)
- [diethyl phthalate co-treated with the compound co-treated with diisononyl phthalate co-treated with Dibutyl Phthalate co-treated with diisobutyl phthalate co-treated with butylbenzyl phthalate] affects the expression of THSD4 mRNA (PMID 39150890)
- [diethyl phthalate co-treated with the compound co-treated with diisononyl phthalate co-treated with Dibutyl Phthalate co-treated with diisobutyl phthalate co-treated with butylbenzyl phthalate] affects the expression of THSD7B mRNA (PMID 39150890)
- [Streptozocin co-treated with the compound] results in decreased expression of TIMP1 mRNA (PMID 31606821)
- [bisphenol A co-treated with the compound co-treated with diethyl phthalate co-treated with diisononyl phthalate co-treated with di-n-octyl phthalate co-treated with Dibutyl Phthalate co-treated with butylbenzyl phthalate co-treated with diisodecyl phthalate] results in decreased expression of TJP1 protein (PMID 37364641)
- Lycopene inhibits the reaction [the compound results in decreased expression of TJP1 protein] (PMID 36087924)
- [[Polystyrenes results in increased abundance of Microplastics] which co-treated with the compound] results in decreased expression of TJP1 protein (PMID 36174316)
- selenomethylselenocysteine inhibits the reaction [the compound results in decreased expression of TJP1 protein] (PMID 39360521)
- [diethyl phthalate co-treated with the compound co-treated with diisononyl phthalate co-treated with Dibutyl Phthalate co-treated with diisobutyl phthalate co-treated with butylbenzyl phthalate] affects the expression of TLNRD1 mRNA (PMID 39150890)
- [Streptozocin co-treated with the compound] results in decreased expression of TMEM174 mRNA (PMID 31606821)
- [Streptozocin co-treated with Dietary Fats co-treated with the compound] results in increased expression of TMEM181C-PS mRNA (PMID 33484791)
- [diethyl phthalate co-treated with the compound co-treated with diisononyl phthalate co-treated with Dibutyl Phthalate co-treated with diisobutyl phthalate co-treated with butylbenzyl phthalate] affects the expression of TMEM251 mRNA (PMID 39150890)
- [diethyl phthalate co-treated with the compound co-treated with diisononyl phthalate co-treated with Dibutyl Phthalate co-treated with diisobutyl phthalate co-treated with butylbenzyl phthalate] affects the expression of TMEM50B mRNA (PMID 39150890)
- the compound results in decreased methylation of and results in decreased expression of TMEM88 mRNA (PMID 34120004)
- [diethyl phthalate co-treated with the compound co-treated with diisononyl phthalate co-treated with Dibutyl Phthalate co-treated with diisobutyl phthalate co-treated with butylbenzyl phthalate] affects the expression of TMSB15B2 mRNA (PMID 39150890)
- [diethyl phthalate co-treated with the compound co-treated with diisononyl phthalate co-treated with Dibutyl Phthalate co-treated with diisobutyl phthalate co-treated with butylbenzyl phthalate] affects the expression of TMSB15L mRNA (PMID 39150890)
- [diethyl phthalate co-treated with the compound co-treated with diisononyl phthalate co-treated with Dibutyl Phthalate co-treated with diisobutyl phthalate co-treated with butylbenzyl phthalate] affects the expression of TMX1 mRNA (PMID 39150890)
- 4-methyl-N1-(3-phenylpropyl)benzene-1,2-diamine inhibits the reaction [the compound results in increased expression of TNF protein] (PMID 36774801)
- [bisphenol A co-treated with the compound co-treated with Dibutyl Phthalate co-treated with butylbenzyl phthalate co-treated with diethyl phthalate co-treated with di-n-octyl phthalate co-treated with diisodecyl phthalate co-treated with diisononyl phthalate] results in increased expression of TNF mRNA (PMID 35739755)
- [bisphenol A co-treated with the compound co-treated with Dibutyl Phthalate co-treated with butylbenzyl phthalate co-treated with diethyl phthalate co-treated with di-n-octyl phthalate co-treated with diisodecyl phthalate co-treated with diisononyl phthalate] results in increased expression of TNF protein (PMID 35739755)
- [bisphenol A co-treated with the compound co-treated with diethyl phthalate co-treated with diisononyl phthalate co-treated with di-n-octyl phthalate co-treated with Dibutyl Phthalate co-treated with butylbenzyl phthalate co-treated with diisodecyl phthalate] results in increased expression of TNF protein (PMID 37364641)
- [bisphenol A co-treated with Tetrachlorodibenzodioxin co-treated with 2,4,5,2',4',5'-hexachlorobiphenyl co-treated with the compound] affects the reaction [[Dietary Fats co-treated with Sucrose] affects the expression of TNF mRNA] (PMID 25909471)
- [Dietary Sucrose co-treated with Dietary Fats co-treated with bisphenol A co-treated with the compound co-treated with Tetrachlorodibenzodioxin co-treated with 2,4,5,2',4',5'-hexachlorobiphenyl] results in increased expression of TNF mRNA (PMID 30722647)
- the compound promotes the reaction [Dietary Fats results in increased expression of TNF mRNA] (PMID 34303773)
- the compound results in increased expression of and results in increased secretion of TNF protein (PMID 39515621)
- Gallic Acid inhibits the reaction [the compound results in increased expression of TNF protein] (PMID 35196152)
- Lycopene inhibits the reaction [the compound results in increased expression of TNF mRNA] (PMID 36583613)
- Lycopene inhibits the reaction [the compound results in increased expression of TNF protein] (PMID 36583613)
- XAV939 inhibits the reaction [the compound results in increased expression of and results in increased secretion of TNF protein] (PMID 39515621)
- XAV939 inhibits the reaction [the compound results in increased expression of TNF mRNA] (PMID 39515621)
- [diethyl phthalate co-treated with the compound co-treated with diisononyl phthalate co-treated with Dibutyl Phthalate co-treated with diisobutyl phthalate co-treated with butylbenzyl phthalate] affects the expression of TNFAIP6 mRNA (PMID 39150890)
- [diethyl phthalate co-treated with the compound co-treated with Dibutyl Phthalate co-treated with diisobutyl phthalate co-treated with diisononyl phthalate co-treated with butylbenzyl phthalate] results in decreased secretion of TNFRSF11B protein (PMID 38954831)
- the compound promotes the reaction [[Streptozocin co-treated with Dietary Fats] results in increased expression of TNFRSF8 mRNA] (PMID 33484791)
- [Streptozocin co-treated with Dietary Fats co-treated with the compound] results in increased expression of TNFRSF8 mRNA (PMID 33484791)
- [Streptozocin co-treated with Dietary Fats co-treated with the compound] results in decreased expression of TNFRSF9 mRNA (PMID 33484791)
- the compound promotes the reaction [Streptozocin results in increased expression of TNNI3 protein] (PMID 31606821)
- [diethyl phthalate co-treated with the compound co-treated with diisononyl phthalate co-treated with Dibutyl Phthalate co-treated with diisobutyl phthalate co-treated with butylbenzyl phthalate] affects the expression of TOB2 mRNA (PMID 39150890)
- [diethyl phthalate co-treated with the compound co-treated with diisononyl phthalate co-treated with Dibutyl Phthalate co-treated with diisobutyl phthalate co-treated with butylbenzyl phthalate] affects the expression of TOR4A mRNA (PMID 39150890)
- [bisphenol A co-treated with the compound co-treated with Dibutyl Phthalate co-treated with butylbenzyl phthalate co-treated with diethyl phthalate co-treated with di-n-octyl phthalate co-treated with diisodecyl phthalate co-treated with diisononyl phthalate] results in increased expression of and results in increased phosphorylation of TP53 protein (PMID 35739755)
- [bisphenol A co-treated with the compound co-treated with Dibutyl Phthalate co-treated with butylbenzyl phthalate co-treated with diethyl phthalate co-treated with di-n-octyl phthalate co-treated with diisodecyl phthalate co-treated with diisononyl phthalate] results in increased expression of TP53 mRNA (PMID 35739755)
- Lycopene inhibits the reaction [the compound results in increased expression of TP53 mRNA] (PMID 36583613)
- the compound promotes the reaction [[Streptozocin co-treated with Dietary Fats co-treated with Dietary Sugars] results in decreased expression of TPH2 mRNA] (PMID 32303808)
- [diethyl phthalate co-treated with the compound co-treated with diisononyl phthalate co-treated with Dibutyl Phthalate co-treated with diisobutyl phthalate co-treated with butylbenzyl phthalate] affects the expression of TPI1 mRNA (PMID 39150890)
- [Tetrachlorodibenzodioxin co-treated with 2,4,5,2',4',5'-hexachlorobiphenyl co-treated with the compound co-treated with bisphenol A] results in decreased expression of TPMT mRNA (PMID 28433925)
- [diethyl phthalate co-treated with Dibutyl Phthalate co-treated with diisobutyl phthalate co-treated with the compound co-treated with butylbenzyl phthalate co-treated with diisononyl phthalate] results in decreased expression of TRAF3 mRNA (PMID 39947446)
- [diethyl phthalate co-treated with the compound co-treated with diisononyl phthalate co-treated with Dibutyl Phthalate co-treated with diisobutyl phthalate co-treated with butylbenzyl phthalate] affects the expression of TRAP1 mRNA (PMID 39150890)
- [diethyl phthalate co-treated with the compound co-treated with diisononyl phthalate co-treated with Dibutyl Phthalate co-treated with diisobutyl phthalate co-treated with butylbenzyl phthalate] affects the expression of TRARG1 mRNA (PMID 39150890)
- the compound inhibits the reaction [[Streptozocin co-treated with Dietary Fats] results in increased expression of TRAT1 mRNA] (PMID 33484791)
- [diethyl phthalate co-treated with the compound co-treated with diisononyl phthalate co-treated with Dibutyl Phthalate co-treated with diisobutyl phthalate co-treated with butylbenzyl phthalate] affects the expression of TRIB1 mRNA (PMID 39150890)
- 2-chloro-5-nitrobenzanilide inhibits the reaction [Troglitazone promotes the reaction [the compound results in increased expression of TRIM17 protein]] (PMID 21856391)
- Troglitazone promotes the reaction [the compound results in increased expression of TRIM17 protein] (PMID 21856391)
- [diethyl phthalate co-treated with the compound co-treated with diisononyl phthalate co-treated with Dibutyl Phthalate co-treated with diisobutyl phthalate co-treated with butylbenzyl phthalate] affects the expression of TRIM6 mRNA (PMID 39150890)
- the compound inhibits the reaction [Selenomethionine results in decreased expression of TRP53 protein] (PMID 20659492)
- the compound inhibits the reaction [Sodium Selenite results in decreased expression of TRP53 protein] (PMID 20659492)
- [Streptozocin co-treated with the compound] results in decreased expression of TRPV6 mRNA (PMID 31606821)
- [Streptozocin co-treated with the compound] results in decreased expression of TRY10 mRNA (PMID 31606821)
- [Streptozocin co-treated with the compound] results in decreased expression of TRY4 mRNA (PMID 31606821)
- [Streptozocin co-treated with the compound] results in decreased expression of TRY5 mRNA (PMID 31606821)
- [Tetrachlorodibenzodioxin co-treated with 2,4,5,2',4',5'-hexachlorobiphenyl co-treated with the compound co-treated with bisphenol A] results in increased expression of TSC22D3 mRNA (PMID 32784060)
- [bisphenol A co-treated with the compound] results in decreased expression of TSHB mRNA (PMID 22828881)
- the compound inhibits the reaction [[Streptozocin co-treated with Dietary Fats] results in decreased expression of TTLL8 mRNA] (PMID 33484791)
- [diethyl phthalate co-treated with the compound co-treated with diisononyl phthalate co-treated with Dibutyl Phthalate co-treated with diisobutyl phthalate co-treated with butylbenzyl phthalate] affects the expression of TTYH3 mRNA (PMID 39150890)
- [diethyl phthalate co-treated with the compound co-treated with diisononyl phthalate co-treated with Dibutyl Phthalate co-treated with diisobutyl phthalate co-treated with butylbenzyl phthalate] affects the expression of TUBB3 mRNA (PMID 39150890)
- [diethyl phthalate co-treated with the compound co-treated with diisononyl phthalate co-treated with Dibutyl Phthalate co-treated with diisobutyl phthalate co-treated with butylbenzyl phthalate] affects the expression of TUBB4A mRNA (PMID 39150890)
- the compound results in decreased expression of and results in decreased activity of TXN protein (PMID 31486570)
- [diethyl phthalate co-treated with the compound co-treated with diisononyl phthalate co-treated with Dibutyl Phthalate co-treated with diisobutyl phthalate co-treated with butylbenzyl phthalate] affects the expression of TXNIP mRNA (PMID 39150890)
- the compound results in decreased expression of and results in decreased activity of TXNRD1 protein (PMID 31486570)
- [diethyl phthalate co-treated with the compound co-treated with diisononyl phthalate co-treated with Dibutyl Phthalate co-treated with diisobutyl phthalate co-treated with butylbenzyl phthalate] affects the expression of TXNRD1 mRNA (PMID 39150890)
- [diethyl phthalate co-treated with Dibutyl Phthalate co-treated with diisobutyl phthalate co-treated with the compound co-treated with butylbenzyl phthalate co-treated with diisononyl phthalate] results in decreased expression of UCP1 mRNA (PMID 37021957)
- [Tetrachlorodibenzodioxin co-treated with bisphenol A co-treated with 2,4,5,2',4',5'-hexachlorobiphenyl co-treated with the compound] inhibits the reaction [Dietary Fats results in increased expression of UGT1A1 mRNA] (PMID 23756648)
- [Streptozocin co-treated with Dietary Fats co-treated with the compound] results in increased expression of UGT2B37 mRNA (PMID 33484791)
- [Streptozocin co-treated with the compound] results in decreased expression of UMOD mRNA (PMID 31606821)
- [diethyl phthalate co-treated with the compound co-treated with diisononyl phthalate co-treated with Dibutyl Phthalate co-treated with diisobutyl phthalate co-treated with butylbenzyl phthalate] affects the expression of UNC5D mRNA (PMID 39150890)
- [diethyl phthalate co-treated with the compound co-treated with diisononyl phthalate co-treated with Dibutyl Phthalate co-treated with diisobutyl phthalate co-treated with butylbenzyl phthalate] affects the expression of USP18 mRNA (PMID 39150890)
- [Tetrachlorodibenzodioxin co-treated with 2,4,5,2',4',5'-hexachlorobiphenyl co-treated with the compound co-treated with bisphenol A] results in increased expression of USP2 mRNA (PMID 28433925)
- [diethyl phthalate co-treated with the compound co-treated with diisononyl phthalate co-treated with Dibutyl Phthalate co-treated with diisobutyl phthalate co-treated with butylbenzyl phthalate] affects the expression of VAMP5 mRNA (PMID 39150890)
- [the compound co-treated with Dietary Fats] results in increased expression of VCAM1 mRNA (PMID 34303773)
- [the compound results in increased abundance of mono-(2-ethylhexyl)phthalate] which results in decreased expression of VCAM1 mRNA (PMID 38730545)
- [the compound co-treated with Dibutyl Phthalate co-treated with butylbenzyl phthalate co-treated with 4-nonylphenol co-treated with 4-tert-octylphenol] results in decreased expression of VDAC2 mRNA (PMID 30698749)
- [diethyl phthalate co-treated with the compound co-treated with diisononyl phthalate co-treated with Dibutyl Phthalate co-treated with diisobutyl phthalate co-treated with butylbenzyl phthalate] affects the expression of VEGFD mRNA (PMID 39150890)
- [diethyl phthalate co-treated with the compound co-treated with diisononyl phthalate co-treated with Dibutyl Phthalate co-treated with diisobutyl phthalate co-treated with butylbenzyl phthalate] affects the expression of VGLL4 mRNA (PMID 39150890)
- Lycopene inhibits the reaction [the compound results in decreased expression of VIM protein] (PMID 36087924)
- [Tetrachlorodibenzodioxin co-treated with 2,4,5,2',4',5'-hexachlorobiphenyl co-treated with the compound co-treated with bisphenol A] results in increased expression of VNN1 mRNA (PMID 28433925)
- [diethyl phthalate co-treated with the compound co-treated with diisononyl phthalate co-treated with Dibutyl Phthalate co-treated with diisobutyl phthalate co-treated with butylbenzyl phthalate] affects the expression of VOPP1 mRNA (PMID 39150890)
- [Streptozocin co-treated with Dietary Fats co-treated with the compound] results in increased expression of VWA3B mRNA (PMID 33484791)
- the compound inhibits the reaction [[Streptozocin co-treated with Dietary Fats] results in increased expression of WDR31 mRNA] (PMID 33484791)
- [Dibutyl Phthalate co-treated with the compound co-treated with butylbenzyl phthalate] affects the expression of WDR6 protein (PMID 38995844)
- [diethyl phthalate co-treated with the compound co-treated with diisononyl phthalate co-treated with Dibutyl Phthalate co-treated with diisobutyl phthalate co-treated with butylbenzyl phthalate] affects the expression of WDR92 mRNA (PMID 39150890)
- [Streptozocin co-treated with the compound] results in increased expression of WFIKKN1 mRNA (PMID 31606821)
- [diethyl phthalate co-treated with the compound co-treated with diisononyl phthalate co-treated with Dibutyl Phthalate co-treated with diisobutyl phthalate co-treated with butylbenzyl phthalate] affects the expression of WFS1 mRNA (PMID 39150890)
- the compound affects the reaction [[Dexamethasone co-treated with Ascorbic Acid co-treated with beta-glycerophosphoric acid] affects the expression of WNT1 mRNA] (PMID 28921615)
- the compound affects the reaction [[Dexamethasone co-treated with Ascorbic Acid co-treated with beta-glycerophosphoric acid] affects the expression of WNT1 protein] (PMID 28921615)
- [diethyl phthalate co-treated with the compound co-treated with diisononyl phthalate co-treated with Dibutyl Phthalate co-treated with diisobutyl phthalate co-treated with butylbenzyl phthalate] results in increased expression of WNT4 mRNA (PMID 40323316)
- [diethyl phthalate co-treated with the compound co-treated with diisononyl phthalate co-treated with Dibutyl Phthalate co-treated with diisobutyl phthalate co-treated with butylbenzyl phthalate] results in increased expression of WNT5B mRNA (PMID 40323316)
- [diethyl phthalate co-treated with the compound co-treated with diisononyl phthalate co-treated with Dibutyl Phthalate co-treated with diisobutyl phthalate co-treated with butylbenzyl phthalate] results in increased expression of WNT7A mRNA (PMID 40323316)
- [diethyl phthalate co-treated with the compound co-treated with diisononyl phthalate co-treated with Dibutyl Phthalate co-treated with diisobutyl phthalate co-treated with butylbenzyl phthalate] results in increased expression of WNT8B mRNA (PMID 40323316)
- [diethyl phthalate co-treated with the compound co-treated with diisononyl phthalate co-treated with Dibutyl Phthalate co-treated with diisobutyl phthalate co-treated with butylbenzyl phthalate] results in increased expression of WNT9A mRNA (PMID 40323316)
- [diethyl phthalate co-treated with the compound co-treated with diisononyl phthalate co-treated with Dibutyl Phthalate co-treated with diisobutyl phthalate co-treated with butylbenzyl phthalate] results in increased expression of WT1 mRNA (PMID 40323316)
- XAV939 inhibits the reaction [the compound results in decreased expression of WT1 mRNA] (PMID 39515621)
- XAV939 inhibits the reaction [the compound results in decreased expression of WT1 protein] (PMID 39515621)
- Lycopene inhibits the reaction [the compound results in increased expression of XBP1 mRNA] (PMID 36583613)
- Lycopene inhibits the reaction [the compound results in increased expression of XBP1 protein] (PMID 36583613)
- [diethyl phthalate co-treated with the compound co-treated with diisononyl phthalate co-treated with Dibutyl Phthalate co-treated with diisobutyl phthalate co-treated with butylbenzyl phthalate] affects the expression of XDH mRNA (PMID 39150890)
- XPC protein affects the susceptibility to the compound (PMID 24084170)

Compound: Diethylhexyl Phthalate (MeSH D004051)
